MNXR152966: anhydrous-N-Acetylmuramyl-tetrapeptide L,D-carboxypeptidase

Reaction: D-alanine (MNXM1105731) + 1,6-anhydrous-N-Acetylmuramyl-tripeptide (MNXM734073) = 1,6-anhydrous-N-Acetylmuramyl-tetrapeptide (MNXM737949) + H2O (WATER)
Mass and charge balanced.
Compounds:
- D-alanine (MNXM1105731; chebi:57416), C3H7NO2, charge 0, SMILES C[C@@H]([NH3+])C(=O)[O-]
- 1,6-anhydrous-N-Acetylmuramyl-tripeptide (MNXM734073; seedM:cpd15400), C26H41N5O14, charge -2, SMILES CC(=O)N[C@H]1CO[C@H](CO)[C@@H](O)[C@@H]1O[C@H](C)C(=O)N[C@@H](C)C(=O)N[C@H](CCC(=O)[O-])C(=O)N[C@@H](CCCC([NH3+])C(=O)[O-])C(=O)[O-]
- 1,6-anhydrous-N-Acetylmuramyl-tetrapeptide (MNXM737949; seedM:cpd15401), C29H46N6O15, charge -2, SMILES CC(=O)N[C@H]1CO[C@H](CO)[C@@H](O)[C@@H]1O[C@H](C)C(=O)N[C@@H](C)C(=O)N[C@H](CCC(=O)[O-])C(=O)N[C@@H](CCCC([NH3+])C(=O)[O-])C(=O)NC(C)C(=O)[O-]
- H2O (WATER; mnx:WATER), H2O, charge 0, SMILES [H]O[H]

The same reaction in each source database:
- ModelSEED rxn08125 (anhydrous-N-Acetylmuramyl-tetrapeptide L,D-carboxypeptidase; AM4PCP): H2O + 1,6-anhydrous-N-Acetylmuramyl-tetrapeptide = D-Alanine + 1,6-anhydrous-N-Acetylmuramyl-tripeptide
